One subsystem of OptFlux repository model iSR432, a genome-scale metabolic model of an organism that the file does not name: 4 reactions.

1. phosphoadenylyl-sulfatereductase(thioredoxin), EC 1.8.4.8
   3'-Phosphoadenylyl sulfate + Reduced thioredoxin -> 2 H+ + Adenosine 3',5'-bisphosphate + Sulfite + Oxidized thioredoxin  (cytosol)

2. L-sulfolactatedehydrogenase(NAD+), EC 1.1.1.272
   NAD+ + sl-L <-> 3-Sulfopyruvate + H+ + NADH  (cytosol)

3. Cysteinyl-tRNAsynthetase, EC 6.1.1.16
   ATP C10H12N5O13P3 + cys-L + TRNA(Cys) -> AMP C10H12N5O7P + L-Cysteinyl-tRNA(Cys) + Diphosphate  (cytosol)

4. _3-Mercaptolactate:NAD+oxidoreductase, EC 1.1.1.27
   3-Mercaptolactate + NAD+ <-> H+ + Mercaptopyruvate + NADH  (cytosol)

Subsystem: Cysteine Metabolism